Caption: Profiles of differential metabolites in flavonoid biosynthetic pathways in DHFM vs. XJ4FM. The box in the pathway represents differential metabolites. Red and green represent upregulated and downregulated metabolites in content. Solid lines and dotted lines represent significant differences and insignificant differences, respectively.
Paper: Analysis of Antioxidant Activity and Flavonoids Metabolites in Peel and Flesh of Red-Fleshed Apple Varieties. Xiang Zhang, et al. Molecules. 2020 Apr;25(8):1968. PMC7221745, F8
Pathway figure: Profiles of differential metabolites in flavonoid biosynthetic pathways in DHFM vs
